Reaction: acetyl-CoA (MNXM1104266) + all-trans-retinol (MNXM1363773) = CoA (MNXM727276) + all-trans-Retinyl acetate (MNXM740397)
Not balanced or not checked.
Compounds:
- acetyl-CoA (MNXM1104266; chebi:57288), C23H34N7O17P3S, charge -4, SMILES CC(=O)SCCNC(=O)CCNC(=O)[C@H](O)C(C)(C)COP(=O)([O-])OP(=O)([O-])OC[C@H]1O[C@@H](N2C=NC3=C2N=CN=C3N)[C@H](O)[C@@H]1OP(=O)([O-])[O-]
- all-trans-retinol (MNXM1363773; chebi:17336), C20H30O, charge 0, SMILES CC1=C(/C=C/C(C)=C/C=C/C(C)=C/CO)C(C)(C)CCC1
- CoA (MNXM727276; chebi:57287), C21H32N7O16P3S, charge -4, SMILES CC(C)(COP(=O)([O-])OP(=O)([O-])OC[C@H]1O[C@@H](N2C=NC3=C2N=CN=C3N)[C@H](O)[C@@H]1OP(=O)([O-])[O-])[C@@H](O)C(=O)NCCC(=O)NCCS
- all-trans-Retinyl acetate (MNXM740397; seedM:cpd30530)

The same reaction in each source database:
- ModelSEED: Acetyl-CoA + Retinol = CoA + all-trans-Retinyl acetate

Names: acetyl-CoA:retinol O-acyltransferase; R_RETINOLACACT

Source identifiers: ModelSEED rxn35463
MetaNetX MNXR180947
